Variant: A4GALT P1+, Pk+ allele
KEGG variant 53947v1, Homo sapiens
Type: 
Gene: A4GALT  lactosylceramide 4-alpha-galactosyltransferase

[Variations]
* polymorphism; OmimVar: 607922

[Networks]
* Blood group carbohydrate antigen biosynthesis (nt06035)

[References]
* Steffensen R et al. Cloning and expression of the histo-blood group Pk UDP-galactose: Ga1beta-4G1cbeta1-cer alpha1, 4-galactosyltransferase. Molecular genetic basis of the p phenotype. J Biol Chem 275:16723-9 (2000) PMID:10747952
